Enzyme: columbamine O-methyltransferase
EC 2.1.1.118
Class: Transferases > Transferring one-carbon groups > Methyltransferases
Systematic name: S-adenosyl-L-methionine:columbamine O-methyltransferase

Reaction
- S-adenosyl-L-methionine + columbamine = S-adenosyl-L-homocysteine + palmatine

Reactions in KEGG
- S-Adenosyl-L-methionine + Columbamine <=> S-Adenosyl-L-homocysteine + Palmatine (R03721)

Substrates
- S-adenosyl-L-methionine; columbamine

Products
- S-adenosyl-L-homocysteine; palmatine

Pathways
- Isoquinoline alkaloid biosynthesis (map00950)
- Biosynthesis of secondary metabolites (map01110)

Comment
- The product of this reaction is a protoberberine alkaloid that is widely distributed in the plant kingdom. This enzyme is distinct in specificity from EC 2.1.1.88, 8-hydroxyquercetin 8-O-methyltransferase.

Orthologs
- columbamine O-methyltransferase (K13398)

History
- EC 2.1.1.118 created 1999

References
- Rueffer M et al. S-Adenosyl-L-methionine:columbamine O-methyltransferase, a compartmentalized enzyme in protoberberine biosynthesis. Plant Cell Reports 3:182-185 (1986)
